Pathway: glycerophospholipid metabolism
Organism: Halobacterium salinarum (strain ATCC 29341 / DSM 671 / R1)

Class: Membrane lipid metabolism

Member: Geranylgeranylglyceryl phosphate synthase, gene OE_1398R, UniProt B0R2Z3, EC 2.5.1.41
  sn-glycerol 1-phosphate + (2E,6E,10E)-geranylgeranyl diphosphate = sn-3-O-(geranylgeranyl)glycerol 1-phosphate + diphosphate [RHEA:23404] PMID:24684232
  Cofactors: Mg(2+)
  Location: Cytoplasm
  Function: Prenyltransferase that catalyzes the transfer of the geranylgeranyl moiety of geranylgeranyl diphosphate (GGPP) to the C3 hydroxyl of sn-glycerol-1-phosphate (G1P). This reaction is the first ether-bond-formation step in the biosynthesis of archaeal membrane lipids. Cannot use sn-glycerol-3-phosphate (G3P), glycerol or dihydroxyacetonephosphate (DHAP) as substrate.
  Evidence for the pathway: by sequence model
Member: Digeranylgeranylglyceryl phosphate synthase, gene OE_1921R, UniProt B0R3S1, EC 2.5.1.42
  sn-3-O-(geranylgeranyl)glycerol 1-phosphate + (2E,6E,10E)-geranylgeranyl diphosphate = 2,3-bis-O-(geranylgeranyl)-sn-glycerol 1-phosphate + diphosphate [RHEA:18109]
  Cofactors: Mg(2+)
  Location: Cell membrane; Multi-pass membrane protein
  Evidence for the pathway: by sequence model
Member: CDP-archaeol synthase, gene carS (OE_3954R), UniProt B0R737, EC 2.7.7.67
  2,3-bis-O-(geranylgeranyl)-sn-glycerol 1-phosphate + CTP + H(+) = CDP-2,3-bis-O-(geranylgeranyl)-sn-glycerol + diphosphate [RHEA:25690]
  Cofactors: Mg(2+)
  Location: Cell membrane; Multi-pass membrane protein
  Evidence for the pathway: by sequence model
Member: Glycerol-1-phosphate dehydrogenase [NAD(P)+], gene egsA (OE_1602F), UniProt B0R3A6, EC 1.1.1.261
  sn-glycerol 1-phosphate + NAD(+) = dihydroxyacetone phosphate + NADH + H(+) [RHEA:21412]
  sn-glycerol 1-phosphate + NADP(+) = dihydroxyacetone phosphate + NADPH + H(+) [RHEA:21416]
  Cofactors: Zn(2+)
  Location: Cytoplasm
  Function: Catalyzes the NAD(P)H-dependent reduction of dihydroxyacetonephosphate (DHAP or glycerone phosphate) to glycerol 1-phosphate (G1P). The G1P thus generated is used as the glycerophosphate backbone of phospholipids in the cellular membranes of Archaea.
  Evidence for the pathway: by sequence model
